Pathway figure: Quaternary Nanobomb BCPA-CO₂@MnO₂ Triggers Pyroptosis and cGAS-STING via ROS/RNS Cascade
Paper: Leveraging the crosstalk between cGAS-STING and pyroptosis by nanomedicine to enhance antitumor immunity. Yumin Wang, et al. J Nanobiotechnology. 2026;24(NA). PMC13227771, F20
Possible Homo sapiens genes, matched automatically to the figure's text: NHS, GPX4, LPO

Caption: Quaternary Nanobomb BCPA-CO₂@MnO₂ Triggers Pyroptosis and cGAS-STING via ROS/RNS Cascade. Under dual NIR irradiation, the nanobomb generates ROS/RNS, causing severe mitochondrial and nuclear DNA damage and cytosolic DNA release. DNA fragments, together with Mn²⁺ from degraded MnO₂, activate the cGAS-STING pathway, which promotes AIM2 inflammasome assembly and GSDMD-mediated pyroptosis. This dual activation enhances DAMPs release, DC maturation, and converts “cold” tumors into “hot” ones
